Candidate Homo sapiens genes, from OCR of the figure and alias matching: GRB2, NANOG, SOX2, GATA6, ZFP42

Caption: Schematic summary of the signaling pathway leading to Nanog repression. Activation of the Grb2/Mek pathway induced by sodium vanadate or cell aggregation specifically represses the Nanog gene, resulting in primitive endoderm differentiation of ES cells. PTP, protein tyrosine phosphatase; Na3VO4, sodium vanadate.
Paper: The Grb2/Mek Pathway Represses Nanog in Murine Embryonic Stem Cells . Takashi Hamazaki, et al. Mol Cell Biol. 2006 Oct;26(20):7539-7549. PMC1636849, FIG. 8
Pathway figure: Schematic summary of the signaling pathway leading to Nanog repression
